# Tamoxifen + NADPH + Oxygen + H+ <=> alpha-Hydroxytamoxifen + NADP+ + H2O
KEGG reaction R08271

[Equation]
Tamoxifen + NADPH + Oxygen + H+ <=> alpha-Hydroxytamoxifen + NADP+ + H2O

[Compounds]
* H2O (C00001, H2O)
* NADPH (C00005, C21H30N7O17P3)
* NADP+ (C00006, C21H29N7O17P3)
* Oxygen (C00007, O2)
* H+ (C00080, H)
* Tamoxifen (C07108, C26H29NO)
* alpha-Hydroxytamoxifen (C16544, C26H29NO2)

[Substrate-product pairs]
* NADPH / NADP+ (RC00001)
* Tamoxifen / alpha-Hydroxytamoxifen (RC02232)

[Pathways]
* Drug metabolism - cytochrome P450 (map00982)

[Enzymes]
* (EC 1.14.14.-)

[Orthologs]
* cytochrome P450 family 3 subfamily A4 (CYP3A4, K17689): human CYP3A4

[Comment]
* CYP3A4
